Citrate synthase 3 (CIT3, YPR001W, UniProt P43635)

Organism: Saccharomyces cerevisiae S288C
EC: 2.3.3.1
General function: Involved in transferase activity, transferring acyl groups, acyl groups converted into alkyl on transfer
Specific function: Acetyl-CoA + H(2)O + oxaloacetate = citrate + CoA

Pathways
Citric Acid Cycle 1434561204 (PW000970); TCA Cycle (PW002377); Citrate cycle (TCA cycle) (ec00020); Glyoxylate and dicarboxylate metabolism (ec00630)

Metabolites
Coenzyme A; Citric acid; Oxalacetic acid; Acetyl-CoA; propionyl-CoA; hydron; water; (2S,3S)-2-Methylcitric acid

Gene Ontology
Function: transferase activity, transferring acyl groups; transferase activity, transferring acyl groups, acyl groups converted into alkyl on transfer; catalytic activity; transferase activity
Process: carbohydrate metabolic process; cofactor metabolic process; coenzyme metabolic process; acetyl-CoA metabolic process; acetyl-CoA catabolic process; tricarboxylic acid cycle; cellular carbohydrate metabolic process; metabolic process; cellular metabolic process; primary metabolic process

References
PMID 17570335, PMID 9169875